Ortholog: ferric hydroxamate transport system substrate-binding protein
KEGG ortholog K23227
Symbol: fhuD

[Pathways]
* ABC transporters (map02010)

[Functional classification]
* KEGG Orthology (KO) > Brite Hierarchies > Protein families: signaling and cellular processes > Transporters
* Transporters > ABC transporters, prokaryotic type > Metallic cation, iron-siderophore and vitamin B12 transporters > Ferric hydroxamate transporter

[Genes in model organisms]
* Escherichia coli K-12 MG1655: fhuD

[Cross-references]
* COG: COG0614
* TC: 3.A.1.14.3 3.A.1.14.12

[References]
* Coulton JW et al. fhuC and fhuD genes for iron (III)-ferrichrome transport into Escherichia coli K-12. J Bacteriol 169:3844-9 (1987) PMID:3301821
